Relations of Homo sapiens KXD1 in Comparative Toxicogenomics Database, through Pathway Commons

KXD1 is affected by acrolein [PMID 32699268]; alpha-pinene [PMID 32699268]; benzo[a]pyrene [PMID 27901495]; cyclosporin A [PMID 25562108]; dicrotophos [PMID 28302478]; doxorubicin [PMID 29803840]; ozone [PMID 32699268, 35430440]; temozolomide [PMID 31758290]; valproic acid [PMID 23179753, 29154799]; volatile organic compound [PMID 32699268].